# Interleukin-6 (IL-6)
Organism: Homo sapiens
Source: NetPath pathway

Members (87):
1. AKT1, AR, BAD, BMX, BTK, CASP3, CASP9, CBL, CD40, CDK5, CDK9, CEBPB, CREBBP, DAXX, EIF2A, EIF4E, EIF4EBP1, EP300, ERBB2, ERBB3, FES, FGR, FOS, FOXO1, FOXO3, FYN, GAB1, GAB2, GRB2, GSK3B, HCK, HDAC1, HNRNPA1, HRAS, HSP90AA1, HSPB1, IL6, IL6R, IL6ST, INPP5D, INPPL1, JAK1, JAK2, JUN, LYN, MAP2K1, MAP2K2, MAP2K4, MAP2K6, MAP3K4
2. MAP3K7, MAPK1, MAPK14, MAPK3, MAPK8, MAPKAPK2, MAPT, NCOA1, NFKB1, NFKBIA, NLK, PIAS3, PIK3R1, PIK3R2, PLCG1, PRKCD, PTK2, PTK2B, PTPN11, PXN, RAC1, RAF1, RB1, RPS6KA2, RPS6KB1, SGK1, SHC1, SIRPA, SOCS3, SOS1, STAT1, STAT3, STAT5A, STAT5B, TEC, TYK2, VAV1